SPATA16 (Homo sapiens): relations recorded in Comparative Toxicogenomics Database

SPATA16 is affected by 2-palmitoylglycerol [PMID 37199045]; aflatoxin B1 [PMID 30157460]; benzo[a]pyrene [PMID 27901495]; bisphenol A [PMID 31601247]; fulvestrant [PMID 31601247].